Regulon: SMK_box_riboswitch regulon
Species: Lactobacillus delbrueckii subsp. bulgaricus ATCC BAA-365
Database: RegPrecise 3
Biological process: Methionine metabolism
Effector: S-adenosylmethionine
Regulator family: RF01767
Regulog: SMK_box_riboswitch - Lactobacillaceae
Regulator type: RNA regulatory element
Size: 1 genes in 1 operons
Method: comparative genomics reconstruction; positions are relative to the first gene's start codon

Regulated operons:
- metK. Element: TATTTGTTACAAGTC... at -86 (score 63.1). Genes: metK (LBUL_1455): S-adenosylmethionine synthetase (EC 2.5.1.6).
